Reaction catalysed:
- L-homocysteine + glycine betaine = N,N-dimethylglycine + L-methionine
Rhea reactions: L-homocysteine + glycine betaine = N,N-dimethylglycine + L-methionine (RHEA:22336)
Cofactors recorded on its proteins: Zn(2+) (10)
Pathways recorded on its proteins:
- Amine and polyamine degradation; betaine degradation; sarcosine from betaine (9)
- Amino-acid biosynthesis; L-methionine biosynthesis via de novo pathway; L-methionine from L-homocysteine (BhmT route) (9)
- Amino-acid biosynthesis; L-methionine biosynthesis via de novo pathway (1)

Swiss-Prot proteins (10 in 10 organisms):
- Bos taurus (Bovine): BHMT (Q5I597)
- Danio rerio (Zebrafish) (Brachydanio rerio): bhmt (Q32LQ4)
- Drosophila melanogaster (Fruit fly): Bhmt (Q9VJ31)
- Homo sapiens (Human): BHMT (Q93088)
- Mus musculus (Mouse): Bhmt (O35490)
- Pongo abelii (Sumatran orangutan) (Pongo pygmaeus abelii): BHMT (Q5RFG2)
- Rattus norvegicus (Rat): Bhmt (O09171)
- Sus scrofa (Pig): BHMT (Q95332)
- Xenopus laevis (African clawed frog): bhmt (Q5XGM3)
- Xenopus tropicalis (Western clawed frog) (Silurana tropicalis): bhmt (Q5M8Z0)

This is EC 2.1.1.5, betaine--homocysteine S-methyltransferase.
Class: Transferases (EC 2.-.-.-) > Transferring one-carbon groups (EC 2.1.-.-) > Methyltransferases (EC 2.1.1.-)
